demethylmenaquinol-6 biosynthesis I (MetaCyc pathway; reactions matched in BKMS-react)

1. H+ + all-trans-hexaprenyl diphosphate + 1,4-dihydroxy-2-naphthoate = demethylmenaquinol-6 + diphosphate + CO2
   enzyme: 1,4-dihydroxy-2-naphthoate polyprenyltransferase (EC 2.5.1.74) [Escherichia coli K-12 menA; Bacillus subtilis subsp. subtilis str. 168 menA]
   note: natural substrates
   ids: MetaCyc RXN-9217
Gene names in square brackets are Swiss-Prot proteins with that EC number.